Subunit: SLC12A4
Organism: Homo sapiens

Complexes listed under this subunit:
1. SLC12A4 x2 [PDB; PDB:6kkr, PDB:7aiq, PDB:7tth, PDB:7aip, PDB:7tti, PDB:6kku, PDB:7air, PDB:6kkt]